Acetylcysteine (part 8 of 10)
Rattus norvegicus, Comparative Toxicogenomics Database, MeSH D000111

- Acetylcysteine inhibits the reaction [Acetaminophen results in decreased glutathione biosynthetic process], in Liver (PMID 20804811)
- Acetylcysteine inhibits the reaction [Acetaminophen results in decreased glutathione biosynthetic process], in Kidney (PMID 20804811)
- Acetylcysteine inhibits the reaction [Acetaminophen results in decreased glutathione biosynthetic process], in Lung (PMID 20804811)
- Acetylcysteine inhibits the reaction [Cadmium results in decreased glutathione biosynthetic process], in Neuroglia, Cell Line, Tumor (PMID 18573614)
- Acetylcysteine inhibits the reaction [manganese chloride results in decreased glutathione biosynthetic process], in PC12 Cells (PMID 29222055)
- Acetylcysteine inhibits the reaction [Mercuric Chloride results in decreased glutathione biosynthetic process], in Kidney (PMID 22416658, 24485406)
- Acetylcysteine inhibits the reaction [Mercuric Chloride results in decreased glutathione biosynthetic process], in Liver (PMID 24485406)
- Acetylcysteine inhibits the reaction [Paraquat promotes the reaction [Zinc Sulfate results in decreased glutathione biosynthetic process]], in Neutrophils (PMID 25724285)
- Acetylcysteine inhibits the reaction [Paraquat results in decreased glutathione biosynthetic process], in Neutrophils (PMID 25724285)
- Acetylcysteine inhibits the reaction [tetrabromobisphenol A results in decreased glutathione biosynthetic process], in Cerebellum, Neurons, Cells, Cultured (PMID 27718046)
- Acetylcysteine inhibits the reaction [[Trinitrobenzenesulfonic Acid co-treated with Ethanol] results in decreased glutathione biosynthetic process], in Intestinal Mucosa (PMID 10830784)
- Acetylcysteine inhibits the reaction [Zinc Sulfate promotes the reaction [Paraquat results in decreased glutathione biosynthetic process]], in Neutrophils (PMID 25724285)
- Acetylcysteine inhibits the reaction [Zinc Sulfate results in decreased glutathione biosynthetic process], in Neutrophils (PMID 25724285)
- Acetylcysteine promotes the reaction [EUK-134 inhibits the reaction [Paraquat promotes the reaction [Zinc Sulfate results in decreased glutathione biosynthetic process]]], in Neutrophils (PMID 25724285)
- Acetylcysteine promotes the reaction [EUK-134 inhibits the reaction [Paraquat results in decreased glutathione biosynthetic process]], in Neutrophils (PMID 25724285)
- Acetylcysteine promotes the reaction [EUK-134 inhibits the reaction [Zinc Sulfate promotes the reaction [Paraquat results in decreased glutathione biosynthetic process]]], in Neutrophils (PMID 25724285)
- Acetylcysteine promotes the reaction [EUK-134 inhibits the reaction [Zinc Sulfate results in decreased glutathione biosynthetic process]], in Neutrophils (PMID 25724285)
- Acetylcysteine promotes the reaction [Pilocarpine results in decreased glutathione biosynthetic process], in Embryo, Mammalian, Hippocampus, Neurons, Cells, Cultured (PMID 22824136)
- Acetylcysteine results in increased glutathione biosynthetic process, in Liver, Epithelial Cells, Cell Line (PMID 9890986)
- EUK-134 promotes the reaction [Acetylcysteine inhibits the reaction [Paraquat promotes the reaction [Zinc Sulfate results in decreased glutathione biosynthetic process]]], in Neutrophils (PMID 25724285)
- EUK-134 promotes the reaction [Acetylcysteine inhibits the reaction [Paraquat results in decreased glutathione biosynthetic process]], in Neutrophils (PMID 25724285)
- EUK-134 promotes the reaction [Acetylcysteine inhibits the reaction [Zinc Sulfate promotes the reaction [Paraquat results in decreased glutathione biosynthetic process]]], in Neutrophils (PMID 25724285)
- EUK-134 promotes the reaction [Acetylcysteine inhibits the reaction [Zinc Sulfate results in decreased glutathione biosynthetic process]], in Neutrophils (PMID 25724285)
- [Selenium co-treated with Acetylcysteine] inhibits the reaction [Mercuric Chloride results in decreased glutathione biosynthetic process], in Liver (PMID 24485406)
- [Selenium co-treated with Acetylcysteine] inhibits the reaction [Mercuric Chloride results in decreased glutathione biosynthetic process], in Kidney (PMID 24485406)
- [Zinc co-treated with Selenium co-treated with Acetylcysteine] inhibits the reaction [dimethyl mercury results in decreased glutathione biosynthetic process], in Liver (PMID 20688495)
- [Zinc co-treated with Selenium co-treated with Acetylcysteine] inhibits the reaction [dimethyl mercury results in decreased glutathione biosynthetic process], in Kidney (PMID 20688495)
- [Zinc co-treated with Selenium co-treated with Acetylcysteine] inhibits the reaction [dimethyl mercury results in decreased glutathione biosynthetic process], in Brain (PMID 20688495)
- Acetylcysteine inhibits the reaction [Risperidone results in increased glutathione catabolic process], in Hepatocytes (PMID 27387968)
- Acetylcysteine inhibits the reaction [Risperidone results in increased glutathione catabolic process], in Liver (PMID 27387968)
- Acetylcysteine inhibits the reaction [Dimethoate results in decreased glutathione derivative biosynthetic process], in Testis (PMID 26769589)
- Acetylcysteine affects glutathione metabolic process, in Cerebral Cortex (PMID 26079211)
- [Acetylcysteine affects glutathione metabolic process] which results in increased abundance of Glutathione, in Cerebral Cortex (PMID 26079211)
- Acetylcysteine inhibits the reaction [[Acetaminophen affects glutathione metabolic process] which results in decreased abundance of Glutathione], in Liver (PMID 33882750)
- Acetylcysteine inhibits the reaction [Arsenic Trioxide affects glutathione metabolic process], in Hepatocytes, Cells, Cultured (PMID 24634002)
- Acetylcysteine inhibits the reaction [[Arsenic Trioxide affects glutathione metabolic process] which results in increased abundance of Glutathione], in Hepatocytes, Cells, Cultured (PMID 24634002)
- Acetylcysteine inhibits the reaction [Asbestos, Crocidolite affects glutathione metabolic process], in Pleura, Epithelial Cells, Cells, Cultured (PMID 26368632)
- Acetylcysteine inhibits the reaction [[Asbestos, Crocidolite affects glutathione metabolic process] which results in decreased abundance of Glutathione], in Pleura, Epithelial Cells, Cells, Cultured (PMID 26368632)
- Acetylcysteine inhibits the reaction [[bisphenol A affects glutathione metabolic process] which results in decreased abundance of Glutathione], in Kidney (PMID 30641872)
- Acetylcysteine inhibits the reaction [[bisphenol A affects glutathione metabolic process] which results in decreased abundance of Glutathione], in Liver (PMID 30641872)
- Acetylcysteine inhibits the reaction [[[Cadmium Chloride results in increased abundance of Cadmium] which affects glutathione metabolic process] which results in decreased abundance of Glutathione], in PC12 Cells (PMID 34767868)
- Acetylcysteine inhibits the reaction [[Chlorpyrifos affects glutathione metabolic process] which results in decreased abundance of Glutathione], in Serum (PMID 34425170)
- Acetylcysteine inhibits the reaction [[chlorpyrifos-methyl affects glutathione metabolic process] which results in decreased abundance of Glutathione], in Serum (PMID 34425170)
- Acetylcysteine inhibits the reaction [Dichlorvos results in increased glutathione metabolic process], in Liver, Hepatocytes, Cells, Cultured (PMID 29143438)
- Acetylcysteine inhibits the reaction [[Dichlorvos results in increased glutathione metabolic process] which results in decreased abundance of Glutathione], in Liver, Hepatocytes, Cells, Cultured (PMID 29143438)
- Acetylcysteine inhibits the reaction [[Dichlorvos results in increased glutathione metabolic process] which results in increased abundance of Glutathione Disulfide], in Liver, Hepatocytes, Cells, Cultured (PMID 29143438)
- Acetylcysteine inhibits the reaction [Dimethoate affects glutathione metabolic process], in Testis (PMID 26769589)
- Acetylcysteine inhibits the reaction [[Dimethoate affects glutathione metabolic process] which results in decreased abundance of Glutathione], in Testis (PMID 26769589)
- Acetylcysteine inhibits the reaction [Fenitrothion results in increased glutathione metabolic process], in Serum (PMID 31173782)
- Acetylcysteine inhibits the reaction [Fenitrothion results in increased glutathione metabolic process], in Brain (PMID 30639957)
- Acetylcysteine inhibits the reaction [[Fenitrothion results in increased glutathione metabolic process] which results in decreased abundance of Glutathione], in Serum (PMID 31173782)
- Acetylcysteine inhibits the reaction [[Fenitrothion results in increased glutathione metabolic process] which results in decreased abundance of Glutathione], in Brain (PMID 30639957)
- Acetylcysteine inhibits the reaction [[Hydrogen Peroxide co-treated with Enzymes and Coenzymes] promotes the reaction [Flutamide affects glutathione metabolic process]], in Hepatocytes, Cells, Cultured (PMID 25371773)
- Acetylcysteine inhibits the reaction [[Hydrogen Peroxide co-treated with Enzymes and Coenzymes] promotes the reaction [[Flutamide affects glutathione metabolic process] which results in decreased abundance of Glutathione]], in Hepatocytes, Cells, Cultured (PMID 25371773)
- Acetylcysteine inhibits the reaction [Hydrogen Peroxide results in increased glutathione metabolic process], in Oligodendroglia, Cells, Cultured (PMID 15228596)
- Acetylcysteine inhibits the reaction [Hydrogen Peroxide results in increased glutathione metabolic process], in Oligodendrocyte Precursor Cells, Cells, Cultured (PMID 15228596)
- Acetylcysteine inhibits the reaction [[Hydrogen Peroxide results in increased glutathione metabolic process] which results in decreased abundance of Glutathione], in Oligodendroglia, Cells, Cultured (PMID 15228596)
- Acetylcysteine inhibits the reaction [[Hydrogen Peroxide results in increased glutathione metabolic process] which results in decreased abundance of Glutathione], in Oligodendrocyte Precursor Cells, Cells, Cultured (PMID 15228596)
- Acetylcysteine inhibits the reaction [[lipopolysaccharide, E coli O55-B5 affects glutathione metabolic process] which results in decreased abundance of Glutathione], in Brain, Neuroglia, Cell Line, Transformed (PMID 30529211)
- Acetylcysteine inhibits the reaction [Phenylephrine results in increased glutathione metabolic process], in Myocytes, Cardiac, Cells, Cultured (PMID 21140131)
- Acetylcysteine inhibits the reaction [[tert-Butylhydroperoxide affects glutathione metabolic process] which results in decreased abundance of Glutathione], in Jejunum (PMID 34303734)
- Acetylcysteine inhibits the reaction [tributyltin affects glutathione metabolic process], in Cerebral Cortex (PMID 26079211)
- Acetylcysteine inhibits the reaction [[tributyltin affects glutathione metabolic process] which results in decreased abundance of Glutathione], in Cerebral Cortex (PMID 26079211)
- Acetylcysteine promotes the reaction [caryophyllene inhibits the reaction [[lipopolysaccharide, E coli O55-B5 affects glutathione metabolic process] which results in decreased abundance of Glutathione]], in Brain, Neuroglia, Cell Line, Transformed (PMID 30529211)
- Acetylcysteine results in increased glutathione metabolic process, in Oligodendroglia, Cells, Cultured (PMID 15228596)
- Acetylcysteine results in increased glutathione metabolic process, in Oligodendrocyte Precursor Cells, Cells, Cultured (PMID 15228596)
- [Acetylcysteine results in increased glutathione metabolic process] which results in decreased abundance of Glutathione, in Myocytes, Cardiac, Cells, Cultured (PMID 21140131)
- [Acetylcysteine results in increased glutathione metabolic process] which results in increased abundance of Glutathione, in Oligodendroglia, Cells, Cultured (PMID 15228596)
- [Acetylcysteine results in increased glutathione metabolic process] which results in increased abundance of Glutathione, in Oligodendrocyte Precursor Cells, Cells, Cultured (PMID 15228596)
- [Acetylcysteine co-treated with EUK-134] inhibits the reaction [Paraquat promotes the reaction [Zinc Sulfate results in increased glutathione peroxidase activity]], in Neutrophils (PMID 25724285)
- [Acetylcysteine co-treated with EUK-134] inhibits the reaction [Zinc Sulfate promotes the reaction [Paraquat results in increased glutathione peroxidase activity]], in Neutrophils (PMID 25724285)
- Acetylcysteine inhibits the reaction [Acetaminophen results in decreased glutathione peroxidase activity], in Plasma (PMID 20804811)
- Acetylcysteine inhibits the reaction [Acetaminophen results in decreased glutathione peroxidase activity], in Liver (PMID 20804811)
- Acetylcysteine inhibits the reaction [Acetaminophen results in decreased glutathione peroxidase activity], in Kidney (PMID 20804811)
- Acetylcysteine inhibits the reaction [Acetaminophen results in decreased glutathione peroxidase activity], in Lung (PMID 20804811)
- Acetylcysteine inhibits the reaction [Acetaminophen results in decreased glutathione peroxidase activity], in Brain (PMID 20804811)
- Acetylcysteine inhibits the reaction [Acetaminophen results in decreased glutathione peroxidase activity], in Heart (PMID 20804811)
- Acetylcysteine inhibits the reaction [Acetaminophen results in decreased glutathione peroxidase activity], in Testis (PMID 20804811)
- Acetylcysteine inhibits the reaction [[Cadmium Chloride results in increased abundance of Cadmium] which results in decreased glutathione peroxidase activity], in PC12 Cells (PMID 34767868)
- Acetylcysteine inhibits the reaction [Hydrogen Peroxide results in decreased glutathione peroxidase activity], in PC12 Cells (PMID 30104959)
- Acetylcysteine inhibits the reaction [Paraquat promotes the reaction [Zinc Sulfate results in increased glutathione peroxidase activity]], in Neutrophils (PMID 25724285)
- Acetylcysteine inhibits the reaction [Paraquat results in increased glutathione peroxidase activity], in Neutrophils (PMID 25724285)
- Acetylcysteine inhibits the reaction [[sodium arsenite results in increased abundance of Arsenic] which results in decreased glutathione peroxidase activity], in Uterus (PMID 32402895)
- Acetylcysteine inhibits the reaction [[sodium arsenite results in increased abundance of Arsenic] which results in decreased glutathione peroxidase activity], in Ovary (PMID 32402895)
- Acetylcysteine inhibits the reaction [Zinc Sulfate promotes the reaction [Paraquat results in increased glutathione peroxidase activity]], in Neutrophils (PMID 25724285)
- Acetylcysteine inhibits the reaction [Zinc Sulfate results in increased glutathione peroxidase activity], in Neutrophils (PMID 25724285)
- [EUK-134 co-treated with Acetylcysteine] inhibits the reaction [Paraquat results in increased glutathione peroxidase activity], in Neutrophils (PMID 25724285)
- [EUK-134 co-treated with Acetylcysteine] inhibits the reaction [Zinc Sulfate results in increased glutathione peroxidase activity], in Neutrophils (PMID 25724285)
- Acetylcysteine inhibits the reaction [Acetaminophen results in decreased glutathione transferase activity], in Plasma (PMID 20804811)
- Acetylcysteine inhibits the reaction [Acetaminophen results in decreased glutathione transferase activity], in Liver (PMID 20804811)
- Acetylcysteine inhibits the reaction [Acetaminophen results in decreased glutathione transferase activity], in Kidney (PMID 20804811)
- Acetylcysteine inhibits the reaction [Acetaminophen results in decreased glutathione transferase activity], in Lung (PMID 20804811)
- Acetylcysteine inhibits the reaction [Acetaminophen results in decreased glutathione transferase activity], in Brain (PMID 20804811)
- Acetylcysteine inhibits the reaction [Acetaminophen results in decreased glutathione transferase activity], in Heart (PMID 20804811)
- Acetylcysteine inhibits the reaction [Acetaminophen results in decreased glutathione transferase activity], in Testis (PMID 20804811)
- Acetylcysteine inhibits the reaction [chlorpyrifos-methyl results in decreased glutathione transferase activity], in Serum (PMID 34425170)
- Acetylcysteine inhibits the reaction [Chlorpyrifos results in decreased glutathione transferase activity], in Serum (PMID 34425170)
- Acetylcysteine inhibits the reaction [Mercuric Chloride results in decreased glutathione transferase activity], in Kidney (PMID 22416658)
- Acetylcysteine inhibits the reaction [amitraz results in increased hydrogen peroxide biosynthetic process], in Embryo, Mammalian, Hippocampus, Neurons, Cells, Cultured (PMID 31029719)
- Acetylcysteine inhibits the reaction [[Paraquat results in increased hydrogen peroxide biosynthetic process] which results in increased abundance of Hydrogen Peroxide], in Hippocampus, Neurons, Cells, Cultured (PMID 31715309)
- Acetylcysteine inhibits the reaction [U 40481 results in increased hydrogen peroxide biosynthetic process], in Embryo, Mammalian, Hippocampus, Neurons, Cells, Cultured (PMID 31029719)
- Acetylcysteine inhibits the reaction [Doxorubicin results in increased JNK cascade], in Myoblasts, Cardiac, Cell Line (PMID 29087013)
- Acetylcysteine inhibits the reaction [bornyl caffeate results in increased JUN kinase activity], in PC12 Cells (PMID 24907532)
- Acetylcysteine inhibits the reaction [Acetaminophen results in decreased lactate dehydrogenase activity], in Liver (PMID 20804811)
- Acetylcysteine inhibits the reaction [Acetaminophen results in increased lactate dehydrogenase activity], in Plasma (PMID 20804811)
- Acetylcysteine inhibits the reaction [Mercuric Chloride results in increased lactate dehydrogenase activity], in Liver (PMID 24485406)
- Acetylcysteine inhibits the reaction [[sodium arsenite results in increased abundance of Arsenic] which results in increased lactate dehydrogenase activity], in Serum (PMID 32402895)
- Selenium promotes the reaction [Acetylcysteine inhibits the reaction [Mercuric Chloride results in increased lactate dehydrogenase activity]], in Liver (PMID 24485406)
- [Zinc co-treated with Selenium co-treated with Acetylcysteine] inhibits the reaction [dimethyl mercury results in increased lactate dehydrogenase activity], in Blood (PMID 20688495)
- Acetylcysteine inhibits the reaction [Acetaminophen results in decreased L-aspartate:2-oxoglutarate aminotransferase activity], in Liver (PMID 20804811)
- Acetylcysteine inhibits the reaction [Acetaminophen results in increased L-aspartate:2-oxoglutarate aminotransferase activity], in Plasma (PMID 20804811)
- Acetylcysteine inhibits the reaction [Cyclosporine results in increased L-aspartate:2-oxoglutarate aminotransferase activity], in Serum (PMID 17461432)
- Acetylcysteine inhibits the reaction [Ethanol results in increased L-aspartate:2-oxoglutarate aminotransferase activity], in Liver, Cell Line (PMID 29704510)
- Acetylcysteine inhibits the reaction [Glyphosate results in increased L-aspartate:2-oxoglutarate aminotransferase activity], in Serum (PMID 33797725)
- Acetylcysteine inhibits the reaction [[sodium arsenite results in increased abundance of Arsenic] which results in increased L-aspartate:2-oxoglutarate aminotransferase activity], in Serum (PMID 32402895)
- Acetylcysteine inhibits the reaction [Acetaminophen results in increased leukocyte migration involved in inflammatory response], in Liver (PMID 33882750)
- Acetylcysteine inhibits the reaction [Cadmium results in increased leukocyte migration involved in inflammatory response], in Liver (PMID 33740178, 34711021)
- Acetylcysteine inhibits the reaction [Mechlorethamine results in increased leukocyte migration involved in inflammatory response], in Pulmonary Alveoli (PMID 38513841)
- Acetylcysteine inhibits the reaction [Risperidone results in increased leukocyte migration involved in inflammatory response], in Liver (PMID 27387968)
- [Acetylcysteine co-treated with 3,4,5,3',4'-pentachlorobiphenyl] affects lipid catabolic process, in Liver (PMID 23644946)
- Acetylcysteine inhibits the reaction [Acetaminophen results in increased lipid catabolic process], in Liver (PMID 20804811)
- Acetylcysteine inhibits the reaction [Acetaminophen results in increased lipid catabolic process], in Plasma (PMID 20804811)
- Acetylcysteine inhibits the reaction [Acetaminophen results in increased lipid catabolic process], in Kidney (PMID 20804811)
- Acetylcysteine inhibits the reaction [Acetaminophen results in increased lipid catabolic process], in Lung (PMID 20804811)
- Acetylcysteine inhibits the reaction [Acetaminophen results in increased lipid catabolic process], in Brain (PMID 20804811)
- Acetylcysteine inhibits the reaction [Acetaminophen results in increased lipid catabolic process], in Heart (PMID 20804811)
- Acetylcysteine inhibits the reaction [Acetaminophen results in increased lipid catabolic process], in Testis (PMID 20804811)
- Acetylcysteine inhibits the reaction [[amitraz results in increased lipid catabolic process] which results in increased abundance of Malondialdehyde], in Embryo, Mammalian, Hippocampus, Neurons, Cells, Cultured (PMID 31029719)
- Acetylcysteine inhibits the reaction [[bisphenol A affects lipid catabolic process] which results in increased abundance of Malondialdehyde], in Kidney (PMID 30641872)
- Acetylcysteine inhibits the reaction [[bisphenol A affects lipid catabolic process] which results in increased abundance of Malondialdehyde], in Liver (PMID 30641872)
- Acetylcysteine inhibits the reaction [Cadmium Chloride results in increased lipid catabolic process], in Pancreas, Epithelial Cells, Cell Line (PMID 23405080)
- Acetylcysteine inhibits the reaction [Cadmium results in increased lipid catabolic process], in Liver, Fibroblasts, Cell Line (PMID 23577223)
- Acetylcysteine inhibits the reaction [[Chlorpyrifos affects lipid catabolic process] which results in increased abundance of Malondialdehyde], in Serum (PMID 34425170)
- Acetylcysteine inhibits the reaction [[chlorpyrifos-methyl affects lipid catabolic process] which results in increased abundance of Malondialdehyde], in Serum (PMID 34425170)
- Acetylcysteine inhibits the reaction [chromium hexavalent ion results in increased lipid catabolic process], in Kidney (PMID 30236763)
- Acetylcysteine inhibits the reaction [Cyclosporine results in increased lipid catabolic process], in Liver (PMID 17461432)
- Acetylcysteine inhibits the reaction [cypermethrin results in increased lipid catabolic process], in Lung (PMID 23900960)
- Acetylcysteine inhibits the reaction [Diclofenac results in increased lipid catabolic process], in Liver (PMID 28535741)
- Acetylcysteine inhibits the reaction [Diclofenac results in increased lipid catabolic process], in Serum (PMID 28535741)
- Acetylcysteine inhibits the reaction [Dietary Sucrose results in decreased lipid catabolic process] (PMID 16814277)
- Acetylcysteine inhibits the reaction [Dietary Sucrose results in decreased lipid catabolic process], in Heart (PMID 18996201)
- Acetylcysteine inhibits the reaction [[Hydrogen Peroxide affects lipid catabolic process] which results in increased abundance of Malondialdehyde], in PC12 Cells (PMID 30104959)
- Acetylcysteine inhibits the reaction [Mercuric Chloride results in increased lipid catabolic process], in Kidney (PMID 22416658, 24485406)
- Acetylcysteine inhibits the reaction [Mercuric Chloride results in increased lipid catabolic process], in Liver (PMID 24485406)
- Acetylcysteine inhibits the reaction [Paraquat promotes the reaction [Zinc Sulfate results in increased lipid catabolic process]], in Neutrophils (PMID 25724285)
- Acetylcysteine inhibits the reaction [Paraquat results in increased lipid catabolic process], in Neutrophils (PMID 25724285)
- Acetylcysteine inhibits the reaction [[[sodium arsenite results in increased abundance of Arsenic] which affects lipid catabolic process] which results in increased abundance of Malondialdehyde], in Uterus (PMID 32402895)
- Acetylcysteine inhibits the reaction [[U 40481 results in increased lipid catabolic process] which results in increased abundance of Malondialdehyde], in Embryo, Mammalian, Hippocampus, Neurons, Cells, Cultured (PMID 31029719)
- Acetylcysteine inhibits the reaction [Zinc Sulfate promotes the reaction [Paraquat results in increased lipid catabolic process]], in Neutrophils (PMID 25724285)
- Acetylcysteine inhibits the reaction [Zinc Sulfate results in increased lipid catabolic process], in Neutrophils (PMID 25724285)
- Acetylcysteine promotes the reaction [EUK-134 inhibits the reaction [Paraquat promotes the reaction [Zinc Sulfate results in increased lipid catabolic process]]], in Neutrophils (PMID 25724285)
- Acetylcysteine promotes the reaction [EUK-134 inhibits the reaction [Paraquat results in increased lipid catabolic process]], in Neutrophils (PMID 25724285)
- Acetylcysteine promotes the reaction [EUK-134 inhibits the reaction [Zinc Sulfate promotes the reaction [Paraquat results in increased lipid catabolic process]]], in Neutrophils (PMID 25724285)
- Acetylcysteine promotes the reaction [EUK-134 inhibits the reaction [Zinc Sulfate results in increased lipid catabolic process]], in Neutrophils (PMID 25724285)
- Acetylcysteine promotes the reaction [Selenium inhibits the reaction [Mercuric Chloride results in increased lipid catabolic process]], in Liver (PMID 24485406)
- Acetylcysteine promotes the reaction [Selenium inhibits the reaction [Mercuric Chloride results in increased lipid catabolic process]], in Kidney (PMID 24485406)
- EUK-134 promotes the reaction [Acetylcysteine inhibits the reaction [Paraquat promotes the reaction [Zinc Sulfate results in increased lipid catabolic process]]], in Neutrophils (PMID 25724285)
- EUK-134 promotes the reaction [Acetylcysteine inhibits the reaction [Paraquat results in increased lipid catabolic process]], in Neutrophils (PMID 25724285)
- EUK-134 promotes the reaction [Acetylcysteine inhibits the reaction [Zinc Sulfate promotes the reaction [Paraquat results in increased lipid catabolic process]]], in Neutrophils (PMID 25724285)
- EUK-134 promotes the reaction [Acetylcysteine inhibits the reaction [Zinc Sulfate results in increased lipid catabolic process]], in Neutrophils (PMID 25724285)
- Selenium promotes the reaction [Acetylcysteine inhibits the reaction [Mercuric Chloride results in increased lipid catabolic process]], in Liver (PMID 24485406)
- Selenium promotes the reaction [Acetylcysteine inhibits the reaction [Mercuric Chloride results in increased lipid catabolic process]], in Kidney (PMID 24485406)
- [Zinc co-treated with Selenium co-treated with Acetylcysteine] inhibits the reaction [dimethyl mercury results in increased lipid catabolic process], in Liver (PMID 20688495)
- [Zinc co-treated with Selenium co-treated with Acetylcysteine] inhibits the reaction [dimethyl mercury results in increased lipid catabolic process], in Kidney (PMID 20688495)
- [Zinc co-treated with Selenium co-treated with Acetylcysteine] inhibits the reaction [dimethyl mercury results in increased lipid catabolic process], in Brain (PMID 20688495)
- Acetylcysteine inhibits the reaction [Dimethoate results in decreased lipid homeostasis], in Plasma (PMID 26769589)
- Acetylcysteine inhibits the reaction [[Dimethoate results in decreased lipid homeostasis] which results in decreased abundance of Cholesterol, HDL], in Plasma (PMID 26769589)
- Acetylcysteine inhibits the reaction [[Dimethoate results in decreased lipid homeostasis] which results in increased abundance of Cholesterol, VLDL], in Plasma (PMID 26769589)
- Acetylcysteine inhibits the reaction [[Dimethoate results in decreased lipid homeostasis] which results in increased abundance of Triglycerides], in Plasma (PMID 26769589)
- Acetylcysteine inhibits the reaction [[Acetaminophen results in increased lipid oxidation] which results in increased abundance of Malondialdehyde], in Liver (PMID 33882750)
- Acetylcysteine inhibits the reaction [Acrylamide results in increased lipid oxidation], in PC12 Cells (PMID 29426002)
- Acetylcysteine inhibits the reaction [[Acrylamide results in increased lipid oxidation] which results in increased abundance of Malondialdehyde], in PC12 Cells (PMID 29426002)
- Acetylcysteine inhibits the reaction [[Cadmium results in increased lipid oxidation] which results in increased abundance of Malondialdehyde], in Liver (PMID 34711021)
- Acetylcysteine inhibits the reaction [Dichlorvos results in increased lipid oxidation], in Liver, Hepatocytes, Cells, Cultured (PMID 29143438)
- Acetylcysteine inhibits the reaction [Dichlorvos results in increased lipid oxidation], in Liver, Subcellular Fractions (PMID 29143438)
- Acetylcysteine inhibits the reaction [[Dichlorvos results in increased lipid oxidation] which results in increased abundance of Malondialdehyde], in Liver, Subcellular Fractions (PMID 29143438)
- Acetylcysteine inhibits the reaction [[Dichlorvos results in increased lipid oxidation] which results in increased abundance of Thiobarbituric Acid Reactive Substances], in Liver, Hepatocytes, Cells, Cultured (PMID 29143438)
- Acetylcysteine inhibits the reaction [[Diethylnitrosamine co-treated with 2-Acetylaminofluorene] results in increased lipid oxidation], in Liver (PMID 18404532)
- Acetylcysteine inhibits the reaction [[[Diethylnitrosamine co-treated with 2-Acetylaminofluorene] results in increased lipid oxidation] which results in increased abundance of Malondialdehyde], in Liver (PMID 18404532)
- Acetylcysteine inhibits the reaction [Dimethoate results in increased lipid oxidation], in Testis (PMID 26769589)
